# thiosulfate reductase (quinone)
EC 1.8.5.5
Class: Oxidoreductases > Acting on a sulfur group of donors > With a quinone or similar compound as acceptor
Systematic name: sulfite,hydrogen sulfide:quinone oxidoreductase
Also called: phsABC (gene names)

Reaction:
* sulfite + hydrogen sulfide + a quinone = thiosulfate + a quinol

Reactions in KEGG:
* Thiosulfate + Menaquinol <=> Sulfite + Hydrogen sulfide + Menaquinone (R10149)
* Sulfite + Hydrogen sulfide + Quinone <=> Thiosulfate + Hydroquinone (R11488)

Substrates:
* sulfite; hydrogen sulfide; quinone

Products:
* thiosulfate; quinol

Pathways:
* Sulfur metabolism (map00920)
* Metabolic pathways (map01100)
* Microbial metabolism in diverse environments (map01120)

Comment:
* The enzyme, characterized from the bacterium Salmonella enterica, is similar to EC 1.17.5.3, formate dehydrogenase-N. It contains a molybdopterin-guanine dinucleotide, five [4Fe-4S] clusters and two heme b groups. The reaction occurs in vivo in the direction of thiosulfate disproportionation, which is highly endergonic. It is driven by the proton motive force that occurs across the cytoplasmic membrane.

Orthologs:
* thiosulfate reductase / polysulfide reductase chain A (phsA, psrA, K08352)

History:
* EC 1.8.5.5 created 2016, modified 2017

References:
* Kwan HS and Barrett EL. Map locations and functions of Salmonella typhimurium men genes. J Bacteriol 159:1090-2 (1984) PMID:6384182
* Clark MA and Barrett EL. The phs gene and hydrogen sulfide production by Salmonella typhimurium. J Bacteriol 169:2391-7 (1987) PMID:3108233
* Alami N and Hallenbeck PC. Cloning and characterization of a gene cluster, phsBCDEF, necessary for the production of hydrogen sulfide from thiosulfate by Salmonella typhimurium. Gene 156:53-7 (1995) PMID:7737516
* Heinzinger NK et al. Sequence analysis of the phs operon in Salmonella typhimurium and the contribution of thiosulfate reduction to anaerobic energy metabolism. J Bacteriol 177:2813-20 (1995) PMID:7751291
* Stoffels L et al. Thiosulfate reduction in Salmonella enterica is driven by the proton motive force. J Bacteriol 194:475-85 (2012) PMID:22081391
